Pathway figure: The pentose phosphate pathway and cancer
Paper: The pentose phosphate pathway and cancer. Krushna C. Patra, et al. Trends Biochem Sci. ;39(8):347-354. PMC4329227, Figure 1

Caption: The oxidative arm of pentose phosphate pathway is initiated by conversion of glucose to glucose-6-phosphate (G6P) by hexokinases. (1) Glucose-6 Phosphate Dehydrogenase (G6PDH) oxidizes glucose-6 phosphate to form 6-phosphogluconolactone while reducing NADP+ to NADPH. (2) Hydrolysis of 6-phosphogluconolactone by 6-Phosphogluconase (6PGL) generates 6-phosphogluconate(6PG). (3) Formation of ribulose-5-phosphate occurs by oxidative decarboxylation of 6-phosphogluconate by 6PGDH. In this step the second molecule of NADPH is generated. NADPH produced in oxidative PPP can be utilized for lipid biosynthesis or ROS detoxification (GSH) (see text for deatails). Ribulose 5 phoshate (Ru5P) undergoes (5) an isomerization by Ribulose-5-Phoshate Isomerase (RPI) or (6) epimerization reaction by Ribulose-5-Phoshate Epimerase (RPE) to generate ribose-5-phosphate(R5P) or xylulose-5-phosphate(Xu5P) respectively. Ribose-5-phosphate is converted to phosphoribosyl-pyrophosphate that serves as the backbone for ribonucleotide synthesis. In the nonoxidative PPP, (7) Transketolase transfers two carbon units from xylulose-5-phosphate to ribose-5-phosphate to generate sedoheptulose-7-phosphate (S7P) and glyceraldehyde-3-phosphate (G3P). (8) Transaldolase transfers three carbon units from sedoheptulose-7-phosphate to glyceraldehyde-3-phosphate to generate erythrose-4-phosphate and the first molecule of fructose-6-phosphate. (9) In a second transketolase reaction, two carbon units from xylulose-5-phosphate are transferred to erythrose-4-phosphate to yield a second molecule of fructose-6-phosphate and glyceraldehyde-3-phosphate. Fructose-6-phosphate (F6P) can either be used for glycolysis or be converted back to G6P to replenish the oxidative PPP, while G3P can be utilized in glycolysis, depending on the cellular requirements (see text for details). The oxidative and nonoxidative branches of the PPP are highlighted by a blue and yellow backgrounds respectively.
